Isopentenyl diphosphate biosynthesis via DXP pathway in Microcystis aeruginosa (strain NIES-843 / IAM M-2473)

Class: Isoprenoid biosynthesis

Sub-pathway: isopentenyl diphosphate from 1-deoxy-D-xylulose 5-phosphate
Step 1 of 6: 1-deoxy-D-xylulose 5-phosphate reductoisomerase, gene dxr (MAE_50310), UniProt B0JWW6, EC 1.1.1.267
  1-deoxy-D-xylulose 5-phosphate + NADPH + H(+) => 2-C-methyl-D-erythritol 4-phosphate + NADP(+) [RHEA:13717]
  Cofactors: Mg(2+), Mn(2+)
  Evidence for the pathway: by sequence model
Step 2 of 6: 2-C-methyl-D-erythritol 4-phosphate cytidylyltransferase, gene ispD (MAE_45830), UniProt B0JUF7, EC 2.7.7.60
  2-C-methyl-D-erythritol 4-phosphate + CTP + H(+) = 4-CDP-2-C-methyl-D-erythritol + diphosphate [RHEA:13429]
  Evidence for the pathway: by sequence model
Step 3 of 6: 4-diphosphocytidyl-2-C-methyl-D-erythritol kinase, gene ispE (MAE_04520), UniProt B0JNB0, EC 2.7.1.148
  4-CDP-2-C-methyl-D-erythritol + ATP = 4-CDP-2-C-methyl-D-erythritol 2-phosphate + ADP + H(+) [RHEA:18437]
  Function: Catalyzes the phosphorylation of the position 2 hydroxy group of 4-diphosphocytidyl-2C-methyl-D-erythritol.
  Evidence for the pathway: by sequence model
Step 5 of 6: 4-hydroxy-3-methylbut-2-en-1-yl diphosphate synthase (ferredoxin), gene ispG (MAE_28180), UniProt B0JJJ8, EC 1.17.7.1
  (2E)-4-hydroxy-3-methylbut-2-enyl diphosphate + 2 oxidized [2Fe-2S]-[ferredoxin] + H2O = 2-C-methyl-D-erythritol 2,4-cyclic diphosphate + 2 reduced [2Fe-2S]-[ferredoxin] + H(+) [RHEA:26119]
  Cofactors: [4Fe-4S] cluster
  Evidence for the pathway: by sequence model
Step 6 of 6: 4-hydroxy-3-methylbut-2-enyl diphosphate reductase, gene ispH (MAE_16190), UniProt B0JVA7, EC 1.17.7.4
  isopentenyl diphosphate + 2 oxidized [2Fe-2S]-[ferredoxin] + H2O = (2E)-4-hydroxy-3-methylbut-2-enyl diphosphate + 2 reduced [2Fe-2S]-[ferredoxin] + 2 H(+) [RHEA:24488]
  dimethylallyl diphosphate + 2 oxidized [2Fe-2S]-[ferredoxin] + H2O = (2E)-4-hydroxy-3-methylbut-2-enyl diphosphate + 2 reduced [2Fe-2S]-[ferredoxin] + 2 H(+) [RHEA:24825]
  Cofactors: [4Fe-4S] cluster
  Evidence for the pathway: by sequence model
